Tiagabine
KEGG compound C07503

Properties:
* Formula: C20H25NO2S2
* Exact mass: 375.1327
* Mol weight: 375.55

Comment:
* Same as: D08588

Cross-references:
* CAS: 115103-54-3
* PubChem: 9706
* PDB-CCD: TGI[PDBj]
* NIKKAJI: J390.632I
